Organism: Pyrobaculum islandicum (strain DSM 4184 / JCM 9189 / GEO3)

Sub-pathway: UDP from UMP (UMPK route)
Step 1 of 1: Uridylate kinase, gene pyrH (Pisl_0530), UniProt A1RRX6, EC 2.7.4.22
  UMP + ATP = UDP + ADP [RHEA:24400]
  Regulation: Inhibited by UTP.
  Location: Cytoplasm
  Evidence for the pathway: by sequence model

Pathway: CTP biosynthesis via de novo pathway (pyrimidine metabolism) in Pyrobaculum islandicum (strain DSM 4184 / JCM 9189 / GEO3).
